SECISBP2: pathway-derived functional interactions
Reactome functional interaction network. Organism: Homo sapiens.

SECISBP2 acts on [catalysis, same complex, shared input] EEFSEC, FAU, RPL10, RPL10A, RPL11, RPL12, RPL13, RPL13A, RPL14, RPL15, RPL17, RPL18, RPL18A, RPL19, RPL21, RPL22, RPL23, RPL23A, RPL24, RPL26, RPL27, RPL27A, RPL28, RPL29, RPL3, RPL30, RPL31, RPL32, RPL34, RPL35, RPL35A, RPL36, RPL36A, RPL37, RPL37A, RPL38, RPL39, RPL4, RPL41, RPL5, RPL6, RPL7, RPL7A, RPL8, RPL9, RPLP0, RPLP1, RPLP2, RPS10, RPS11, RPS12, RPS13, RPS14, RPS15, RPS15A, RPS16, RPS17, RPS18, RPS19, RPS2, RPS20, RPS21, RPS23, RPS24, RPS25, RPS26, RPS27, RPS27A, RPS28, RPS29, RPS3, RPS3A, RPS4X, RPS4Y1, RPS5, RPS6, RPS7, RPS8, RPS9, RPSA, UBA52.